Reduction, Plasma vitellogenin concentrations leads to Reduction, Vitellogenin accumulation into oocytes and oocyte growth/development
Key event relationship 255, AOP-Wiki
Upstream event: Reduction, Plasma vitellogenin concentrations
Downstream event: Reduction, Vitellogenin accumulation into oocytes and oocyte growth/development

Taxa (evidence): fathead minnow (moderate), Oryzias latipes (moderate), Oviparous Actinopteri (moderate), Oviparous Amphibia (moderate), Cladistia (moderate), Oviparous Chondrichthyes (moderate), Coelacanthiformes (moderate), Testudinata (moderate), Aves (moderate), Dipnomorpha (moderate), Crocodylia (moderate), Ornithorhynchus anatinus (moderate), Tachyglossus aculeatus (moderate), Oviparous Lepidosauria (moderate), Hyperoartia (moderate), Myxini (moderate)
Life stages: Adult, reproductively mature (high)
Sex: Female (high)

Part of:
- Androgen receptor agonism leading to reproductive dysfunction (in repeat-spawning fish) (AOP 23)
- Aromatase inhibition leading to reproductive dysfunction (AOP 25)
- Estrogen receptor antagonism leading to reproductive dysfunction (AOP 30)
- Prolyl hydroxylase inhibition leading to reproductive dysfunction via increased HIF1 heterodimer formation (AOP 122)
- Unknown MIE leading to reproductive dysfunction via increased HIF-1alpha transcription (AOP 123)
- Embryonic Activation of the AHR leading to Reproductive failure, via epigenetic down-regulation of GnRHR (AOP 310)
- Androgen receptor agonism leading to reproduction dysfunction （in zebrafish） (AOP 496)
- Oxidative Stress in the Fish Ovary Leads to Reproductive Impairment via Reduced Vitellogenin Production (AOP 540)
- Aromatase inhibition leads to reproductive toxicity (including growth and developmental toxicity) in adult female zebrafish (AOP 549)

Description:
SEE BIOLOGICAL PLAUSIBILITY BELOW

Biological plausibility:
Vitellogenin synthesized in the liver and transported to the ovary via the circulation is the primary source of egg yolk proteins in fish (Wallace and Selman 1981; Tyler and Sumpter 1996; Arukwe and Goksøyr 2003). In many teleosts vitellogenesis can account for up to 95% of total egg size (Tyler and Sumpter 1996).

Empirical evidence:
In some (Ankley et al. 2002; Ankley et al. 2003; Lalone et al. 2013), but not all (Ankley et al. 2005; Sun et al. 2007; Skolness et al. 2013) fish reproduction studies, reductions in plasma vitellogenin have been associated with visible decreases in yolk protein content in oocytes and overall reductions in ovarian stage.

Uncertainties and inconsistencies:
Not all fish reproduction studies showing reductions in plasma vitellogenin have caused visible decreases in yolk protein content in oocytes and overall reductions in ovarian stage. (Ankley et al. 2005; Sun et al. 2007; Skolness et al. 2013).
While plasma vitellogenin is well established as the only major source of vitellogenins to the oocyte, the extent to which a decrease will impact an ovary that has already developed vitellogenic staged oocytes is less certain. It would be assumed that the more rapid the turn-over of oocytes in the ovary, the tighter the linkage between these KEs. Thus, repeat spawning species with asynchronous oocyte development that spawn frequently would likely be more vulnerable than annual spawning species with synchronous oocyte development that had already reached late vitellogenic stages.

Quantitative understanding:
- Rates of vitellogenin uptake as a function of ovarian follicle surface area have been estimated for rainbow trout, an annual spawning fish species, and may exceed 700 ng/mm2 follicle surface per hour (Tyler and Sumpter 1996).
- Comparable data are lacking for repeat-spawning species and kinetic relationships between plasma concentrations and uptake rates within the ovary have not been defined.
- A model based on a statistical relationship between plasma E2 concentrations, spawning interval, and cumulative fecundity has been developed to predict changes in cumulative fecundity from plasma VTG (Li et al. 2011b), but it does not incorporate a model of the kinetics of VTG uptake nor the influence of VTG uptake on oocyte growth.

Taxonomic applicability:
This KER is expected to be primarily applicable to oviparous vertebrates that synthesize vitellogenin in hepatic tissue which is ultimately incorporated into oocytes present in the ovary.
Sequence Alignment to Predict Across Species Susceptibility (SeqAPASS, Version 9, 06/13/2025) was utilized to generate lines of evidence for the following taxa by combining the biologically plausible tDOAs for KE 221 and KE 309. Only species which were present in the tDOAs of both KEs were included in the KER tDOA (combined restrictively): Actinopteri (255 species), Amphibia (25 species), Aves (426 species), Chondrichthyes (15 species), Cladistia (2 species), Coelacanthiformes (2 species), Crocodylia (4 species), Dipnomorpha (1 species), Hyperoartia (4 species), Lepidosauria (25 species), Mammalia (2 species), Myxini (1 species), Testudinata (17 species). Because both KE 221and KE 309’s biologically plausible tDOAs are restricted to oviparous/ovoviviparous vertebrates, KER 255’s tDOA includes only oviparous/ovoviviparous species from the aforementioned vertebrate taxa. The full list of species in each taxa can be found here.

References:
- Ankley GT, Jensen KM, Durhan EJ, Makynen EA, Butterworth BC, Kahl MD, et al. 2005. Effects of two fungicides with multiple modes of action on reproductive endocrine function in the fathead minnow (Pimephales promelas). Toxicol Sci 86(2): 300-308.
- Ankley GT, Jensen KM, Makynen EA, Kahl MD, Korte JJ, Hornung MW, et al. 2003. Effects of the androgenic growth promoter 17-b-trenbolone on fecundity and reproductive endocrinology of the fathead minnow. Environmental Toxicology and Chemistry 22(6): 1350-1360.
- Ankley GT, Kahl MD, Jensen KM, Hornung MW, Korte JJ, Makynen EA, et al. 2002. Evaluation of the aromatase inhibitor fadrozole in a short-term reproduction assay with the fathead minnow (Pimephales promelas). Toxicological Sciences 67: 121-130.
- Arukwe A, Goksøyr A. 2003. Eggshell and egg yolk proteins in fish: hepatic proteins for the next generation: oogenetic, population, and evolutionary implications of endocrine disruption. Comparative Hepatology 2(4): 1-21.
- Li Z, Villeneuve DL, Jensen KM, Ankley GT, Watanabe KH. 2011b. A computational model for asynchronous oocyte growth dynamics in a batch-spawning fish. Can J Fish Aquat Sci 68: 1528-1538.
- Skolness SY, Blanksma CA, Cavallin JE, Churchill JJ, Durhan EJ, Jensen KM, et al. 2013. Propiconazole Inhibits Steroidogenesis and Reproduction in the Fathead Minnow (Pimephales promelas). Toxicological sciences : an official journal of the Society of Toxicology 132(2): 284-297.
- Sun L, Zha J, Spear PA, Wang Z. 2007. Toxicity of the aromatase inhibitor letrozole to Japanese medaka (Oryzias latipes) eggs, larvae and breeding adults. Comp Biochem Physiol C Toxicol Pharmacol 145(4): 533-541.
- Tyler C, Sumpter J. 1996. Oocyte growth and development in teleosts. Reviews in Fish Biology and Fisheries 6: 287-318.
- Wallace RA, Selman K. 1981. Cellular and dynamic aspects of oocyte growth in teleosts. American Zoologist 21: 325-343.